Pathway figure: Intracellular signaling pathways examined (A) and the experimental protocol used (B)
Paper: Effect of Acute High-intensity Interval Exercise on Whole-body Fat Oxidation and Subcutaneous Adipose Tissue Cell Signaling in Overweight Women. HASHIM ISLAM, et al. Int J Exerc Sci. 2020;13(2):554-566. PMC7241622, F1
Candidate Homo sapiens genes, from OCR of the figure and alias matching: TG, REST, BED

Caption: Overview of intracellular signaling pathways examined (A) and the experimental protocol used (B). Note: Components of each pathway measured in the current study are shown in large font. AC: adenylate cyclase; Akt; protein kinase B; AS160: Akt substrate of 160 kDa; cAMP: cyclic adenosine monophosphate; FFA: free fatty acid; IRS: insulin receptor substrate; PI3K: phosphoinositide 3-kinase; PKA: protein kinase A; TG: triglyceride.
